The Monoacylglycerol Anion Carrier (MAG-AC) Family (TC 2.B.40)
============================================================

Transporter Classification Database family. Class 2: Electrochemical Potential-driven Transporters; subclass 2.B: Nonribosomally synthesized porters.

The Monoacylglycerol Anion Carrier (MAG-AC) Family Bahmanjah et al. 2012 showed that amphiphilic natural products, monoacylglycerols (see Fig 29 in Gale et al. 2017), function as transmembrane Cl-/NO3- anion exchange transporters. The 1,2-diol group proved to be crucial for transport function since diacylglycerol and triacylglycerol analogs were not anion transporters. Adding another hydrogen bond donor to the glycerol head-group and perfluorination of the acyl tail gave synthetic analogs with improved Cl- membrane transport properties with 20-fold better Cl-/NO3- antiport activity than the parental compound.